MNXR113796: dimethylallyl-diphosphate:brevianamide-F tert-dimethylallyl-C-2-transferase

Reaction: brevianamide F + dimethylallyl diphosphate = deoxybrevianamide E + diphosphate
Mass and charge balanced.
Compounds:
- brevianamide F (MNXM1100339; chebi:64530), C16H17N3O2, charge 0, SMILES O=C1N[C@@H](CC2=CNC3=C2C=CC=C3)C(=O)N2CCC[C@@H]12
- dimethylallyl diphosphate (MNXM132; chebi:57623), C5H9O7P2, charge -3, SMILES CC(C)=CCOP(=O)([O-])OP(=O)([O-])[O-]
- deoxybrevianamide E (MNXM1100358; chebi:72948), C21H25N3O2, charge 0, SMILES C=CC(C)(C)C1=C(C[C@@H]2NC(=O)[C@@H]3CCCN3C2=O)C2=C(C=CC=C2)N1
- diphosphate (MNXM11; chebi:33019), HO7P2, charge -3, SMILES [H]OP(=O)([O-])OP(=O)([O-])[O-]
EC numbers: 2.5.1.109 (brevianamide F prenyltransferase (deoxybrevianamide E-forming))

The same reaction in each source database:
- KEGG R10456 (dimethylallyl-diphosphate:brevianamide-F tert-dimethylallyl-C-2-transferase): Dimethylallyl diphosphate + Brevianamide F <=> Diphosphate + Deoxybrevianamide E
- MetaCyc RXN-14419: prenyl diphosphate + brevianamide F => diphosphate + deoxybrevianamide E
- Rhea 35943: brevianamide F + dimethylallyl diphosphate = deoxybrevianamide E + diphosphate
- ModelSEED rxn40250 (dimethylallyl-diphosphate:brevianamide-F tert-dimethylallyl-C-2-transferase): DMAPP + Brevianamide F = PPi + H+ + Deoxybrevianamide E
